nickel nitrate
Homo sapiens, Comparative Toxicogenomics Database, MeSH C035197

Nickel nitrate results in increased secretion of protein:
- CXCL8, IL6 (PMID 21842098)

Nickel nitrate results in increased activity of protein:
- NFKB1 (PMID 21842098)

Effects on cell and tissue processes:
- diphenyleneiodonium inhibits the reaction [nickel nitrate results in increased apoptotic process], in Neutrophils (PMID 23097079)
- nickel nitrate results in increased apoptotic process, in Neutrophils (PMID 23097079)
